RHEA:52312: thromboxane B2 + NAD(+) = 11-dehydro-thromboxane B2 + NADH + H(+)

Left side:
- thromboxane B2 [thromboxane B2(1−)]: CHEBI:90696; formula C20H33O6, charge -1; SMILES CCCCC[C@H](O)/C=C/[C@H]1OC(O)C[C@H](O)[C@@H]1C/C=C\CCCC(=O)[O-]
- NAD(+) [NAD(1−)]: CHEBI:57540; formula C21H26N7O14P2, charge -1; SMILES NC(=O)c1ccc[n+]([C@@H]2O[C@H](COP(=O)([O-])OP(=O)([O-])OC[C@H]3O[C@@H](n4cnc5c(N)ncnc54)[C@H](O)[C@@H]3O)[C@@H](O)[C@H]2O)c1
Right side:
- 11-dehydro-thromboxane B2 [11-dehydro-thromboxane B2(1−)]: CHEBI:136539; formula C20H31O6, charge -1; SMILES CCCCC[C@H](O)/C=C/[C@H]1OC(=O)C[C@H](O)[C@@H]1C/C=C\CCCC(=O)[O-]
- NADH [NADH(2−)]: CHEBI:57945; formula C21H27N7O14P2, charge -2; SMILES NC(=O)C1=CN([C@@H]2O[C@H](COP(=O)([O-])OP(=O)([O-])OC[C@H]3O[C@@H](n4cnc5c(N)ncnc54)[C@H](O)[C@@H]3O)[C@@H](O)[C@H]2O)C=CC1
- H(+) [hydron]: CHEBI:15378; formula H, charge 1; SMILES [H+]
Reaction SMILES (left to right): CCCCC[C@H](O)/C=C/[C@H]1OC(O)C[C@H](O)[C@@H]1C/C=C\CCCC(=O)[O-].NC(=O)C1=CC=C[N+]([C@@H]2O[C@H](COP(=O)([O-])OP(=O)([O-])OC[C@H]3O[C@@H](N4C=NC5=C4N=CN=C5N)[C@H](O)[C@@H]3O)[C@@H](O)[C@H]2O)=C1>>CCCCC[C@H](O)/C=C/[C@H]1OC(=O)C[C@H](O)[C@@H]1C/C=C\CCCC(=O)[O-].NC(=O)C1=CN([C@@H]2O[C@H](COP(=O)([O-])OP(=O)([O-])OC[C@H]3O[C@@H](N4C=NC5=C4N=CN=C5N)[C@H](O)[C@@H]3O)[C@@H](O)[C@H]2O)C=CC1.[H+]
Status: approved, chemically balanced.
Gene Ontology function: GO:0036133 11-hydroxythromboxane B2 dehydrogenase activity
Cross-references: Reactome R-HSA-2161732.4

Literature: PMID:2223826, PMID:8200461
